Pathway figure: TGFB signaling pathways (Activin and Bone Morphogenetic Protein)
Paper: Functional role of the TGF-β signaling in the Drosophila immune response. Ashley Bastin, et al. Curr Res Immunol. 2023;4(3):100071. PMC10556577, F1
Candidate Homo sapiens genes, from OCR of the figure and alias matching: ACTB, SMAD2, SMOX

Caption: TGF-β signaling pathways (Activin and Bone Morphogenetic Protein). The Activin branch contains the ligands Dawdle (daw), Myoglianin (myo), and Activin-B (ActB) which bind to Babo A, B, and C receptors. This initiates Smad2, Mothers against decapentaplegic (Mad), Smad on X (Smox), and Medea downstream signaling that allows for Activin branch-induced gene expression in the nucleus. The Bone Morphogenetic Protein (BMP) branch utilizes two types of receptors, sax/thv (Type I) and punt/wit (Type II) which bind to ligands Decapentaplegic (dpp), Glass Bottom Boat (gbb), and Screw (scw). This signaling pathway also induces Smad and Mad signaling, leading to BMP branch-induced gene expression in the nucleus.
